# Icmt, isoprenylcysteine carboxyl methyltransferase (Mus musculus)

Lipid-related gene in the LIPID MAPS Proteome Database (LMP004818). Gene ID 57295. UniProt Q3U4N2.

Synonyms: 1700008E11Rik; C80758; Gm13095; HSTE14; OTTMUSG00000010406; PPMT; STE14; pcCMT
Map Location: 4 E2 4
GO function: cAMP response element binding protein binding (IMP); protein C-terminal S-isoprenylcysteine carboxyl O-methyltransferase activity (IMP)
GO process: C-terminal protein methylation (IMP); in utero embryonic development (IMP); liver development (IMP); multicellular organism growth (IMP); positive regulation of cell proliferation (IMP); protein localization (IMP); protein methylation (IMP); regulation of Ras protein signal transduction (IGI); regulation of RNA biosynthetic process (IMP)
GO component: endoplasmic reticulum (IEA); integral component of membrane (IEA)
Domains: Isoprenylcysteine carboxyl methyltransferase; Protein-S-isoprenylcysteine O-methyltransferase